Pathway figure: Distinct factors that control tumor development
Paper: Cell Cycle Plasticity and Heterogeneity: An Underappreciated Feature of Cancer and Treatment Response. Erik S. Knudsen, et al. Cancer Heterog Plast. 2025;2(3). PMC12525970, F4
Candidate Homo sapiens genes, from OCR of the figure and alias matching: BRAF, KRAS, CCNE1, CDK4

Caption: (A) It is well-established that oncogenic mutations can drive tumor development in only a subset of permissive cells. It has recently been shown that those cells where the oncogenic event elicits the shortest cell cycle length is associated with the permissive state. A number of interventions that lengthen the cell cycle transit time were shown to suppress tumor development. (B) Oncogenic events represent an intrinsic cellular stress that can lead to the upregulation of the endogenous CDK4/6 inhibitor p16INK4A. This event can drive senescence and p16INK4A must be downregulated for tumor development, as is seen in most tumors driven through the KRAS-BRAF signaling pathway. In contrast, CCNE1 amplification or RB deficiency yield a cell cycle that does not require CDK4/6. Thus, the tumors retain p16INK4A
